# HutC regulon

Organism: Burkholderia pseudomallei K96243
Source: RegPrecise 3
Regulator type: Transcription factor
Regulation mode: repressor
Size: 11 genes in 4 operons
Method: comparative genomics reconstruction; positions are relative to the first gene's start codon

Regulated operons:
- COG1457 (CodB). Site: ACAGTTGTCTATACAATTTT at -71 (score 5.1). Genes: COG1457 (CodB) (BPSS1752): Permease, cytosine/purines, uracil, thiamine, allantoin family protein.
- hisQ-hisM-hisP. Site: AAAGTTGTACATACAACTTC at -140 (score 5.1). Genes: hisQ (BPSS0981): Histidine ABC transporter, permease protein HisQ (TC 3.A.1.3.1); hisM (BPSS0982): Histidine ABC transporter, permease protein HisM (TC 3.A.1.3.1); hisP (BPSS0983): Histidine ABC transporter, ATP-binding protein HisP (TC 3.A.1.3.1).
- hutH-hutC-hutU-hutD-hutI-hutF. Sites: CAAGTTGTCTATACAACATC at -70 (score 5.8); AAACTTGTATAGACAGGACC at -25 (score 5.5). Genes: hutH (BPSL2344): Histidine ammonia-lyase (EC 4.3.1.3); hutC (BPSL2343): Histidine utilization repressor, GntR family; hutU (BPSL2342): Urocanate hydratase (EC 4.2.1.49); hutD (BPSL2341): Conserved hypothetical protein related to histidine degradation; hutI (BPSL2340): Imidazolonepropionase (EC 3.5.2.7); hutF (BPSL2339): Formiminoglutamic iminohydrolase (EC 3.5.3.13).
- hisT. Site: CAAGTTGTCTATACAACTTC at -79 (score 5.9). Genes: hisT (BPSL1280): Histidine transport protein (permease).

Biological process: Histidine utilization
Effector: cis-Urocanic acid
Regulator family: GntR/Others
Regulator locus tag: BPSL2343
Regulog: HutC - Burkholderia
